Bone morphogenesis enabled by nkx3-2 Drer
GO-CAM causal activity model. Organism: Danio rerio.

Activities:
1. activity of nkx3-2 [PMID 34411150]
   is causally upstream of or within embryonic skeletal joint morphogenesis [PMID 34411150]
2. activity of nkx3-2 [PMID 34411150]
   is causally upstream of or within bone morphogenesis [PMID 34411150]

Gene products: nkx3-2